A KEGG ortholog group

[Pathways]
Peptidoglycan biosynthesis (map00550)
Metabolic pathways (map01100)
Vancomycin resistance (map01502)
Two-component system (map02020)

[Modules]
Vancomycin resistance, D-Ala-D-Ser type (M00652)

[Functional classification]
KEGG Orthology (KO) > Brite Hierarchies > Protein families: metabolism > Peptidases and inhibitors
KEGG Orthology (KO) > Brite Hierarchies > Protein families: metabolism > Peptidoglycan biosynthesis and degradation proteins
KEGG Orthology (KO) > Brite Hierarchies > Protein families: signaling and cellular processes > Antimicrobial resistance genes
Enzymes > 3. Hydrolases > 3.4  Acting on peptide bonds (peptidases) > 3.4.13  Dipeptidases > 3.4.13.22  D-Ala-D-Ala dipeptidase
Enzymes > 3. Hydrolases > 3.4  Acting on peptide bonds (peptidases) > 3.4.17  Metallocarboxypeptidases > 3.4.17.14  zinc D-Ala-D-Ala carboxypeptidase
Peptidases and inhibitors > Metallo peptidases > Family M15: zinc D-Ala-D-Ala carboxypeptidase family
Peptidoglycan biosynthesis and degradation proteins > Peptidoglycan biosynthesis and degradation > Carboxypeptidase
Antimicrobial resistance genes > Gene sets > Vancomycin resistance modules > Vancomycin resistance, D-Ala-D-Ser type

This ortholog is zinc D-Ala-D-Ala dipeptidase/carboxypeptidase.
KEGG ortholog K18866
Symbol: vanXY
EC: 3.4.13.22, 3.4.17.14

[Cross-references]
COG: COG1876
GO: 0009046
